Genes within the BDNF signaling pathway [adapted with permission from Macmillan Publishers Ltd
In Utero Fine Particle Air Pollution and Placental Expression of Genes in the Brain-Derived Neurotrophic Factor Signaling Pathway: An ENVIRONAGE Birth Cohort Study. Nelly D. Saenen, et al. Environ Health Perspect. 2015 Aug;123(8):834-840. PMC4529006, F1

Overview of the genes within the BDNF signaling pathway [adapted with permission from Macmillan Publishers Ltd. ()]. The binding of BDNF to its receptor TRKB initiates three main signaling cascades: PLC gamma cascade (PLCG1 and PLCG2), AKT cascade (AKT1, AKT2, and AKT3) and SOS cascade (SOS1, SOS2, and SYN1). These cascades are involved in neuronal survival, growth, differentiation, and synaptic plasticity. The highlighted genes were explored in this study.

Possible Homo sapiens genes, matched automatically to the figure's text: BDNF, FRS2, GRB2, GAB1, SYN1, PDPK1, CAMK4
